A biosynthetic gene cluster
Organism: Pseudomonas stutzeri (NCBI taxon 316)
Biosynthetic class: saccharide
Locus: NZ_CP015641.1, positions 3711099-3730171
Annotation: completeness unknown, quality questionable.

Genes, in cluster order
- PS273GM_RS17330 (WP_064482084.1; 534 aa, - strand): sensor domain-containing diguanylate cyclase. predicted role: biosynthetic, additional; EC 2.7.7.65
- PS273GM_RS17335 (WP_045428334.1; 492 aa, + strand): ATPase domain-containing protein
- PS273GM_RS17340 (WP_064482085.1; 136 aa, + strand): response regulator. predicted role: regulatory
- PS273GM_RS17345 (WP_064482086.1; 356 aa, - strand): acyltransferase. predicted role: biosynthetic, additional; EC 2.3.-.-
- PS273GM_RS17350 (WP_064482087.1; 332 aa, - strand): glycosyltransferase. predicted role: biosynthetic, additional; domains Glycos_transf_2; EC 2.4.-.-
- PS273GM_RS17355 (WP_064482088.1; 74 aa, - strand): hypothetical protein
- PS273GM_RS17365 (WP_064482090.1; 405 aa, - strand): glycosyltransferase family 4 protein. predicted role: biosynthetic, additional; domains Glycos_transf_1
- PS273GM_RS17370 (WP_064482091.1; 372 aa, - strand): glycosyltransferase family 1 protein. predicted role: biosynthetic, additional; domains Glycos_transf_1
- PS273GM_RS17375 (WP_064482092.1; 445 aa, - strand): hypothetical protein
- PS273GM_RS17380 (WP_081262909.1; 439 aa, - strand): hypothetical protein
- PS273GM_RS17385 (WP_064482093.1; 419 aa, - strand): glycosyltransferase family 4 protein. predicted role: biosynthetic, additional; domains Glycos_transf_1
- rfaH (PS273GM_RS17390, WP_064482094.1; 175 aa, - strand): transcription/translation regulatory transformer protein RfaH
- PS273GM_RS17395 (WP_064482095.1; 247 aa, - strand): WbqC family protein
- PS273GM_RS17400 (WP_064482096.1; 736 aa, - strand): polysaccharide biosynthesis tyrosine autokinase. predicted role: biosynthetic, additional; EC 2.7.10.2
- PS273GM_RS17405 (WP_045428298.1; 309 aa, - strand): glycosyltransferase. predicted role: biosynthetic, additional; domains Glycos_transf_2; EC 2.4.-.-
- PS273GM_RS17410 (WP_064482097.1; 508 aa, - strand): oligosaccharide flippase family protein. predicted role: biosynthetic, additional; domains Polysacc_synt

References: PMID 28698510

This cluster makes EPS273 (MIBiG BGC0001586).

Compounds
- EPS273